Glycyrrhizin (cpd01538) in ModelSEED biochemistry

formula C42H59O16, charge -3, mass 819.0; SMILES CC1(C)C2CC[C@]3(C)C(C(=O)C=C4C5C[C@@](C)(C(=O)[O-])CC[C@]5(C)CC[C@]43C)[C@@]2(C)CC[C@@H]1O[C@@H]1O[C@H](C(=O)[O-])[C@@H](O)C(O)[C@H]1O[C@@H]1O[C@H](C(=O)[O-])[C@@H](O)[C@H](O)[C@H]1O; InChIKey LPLVUJXQOOQHMX-YXKRSGAASA-K

Synonyms: (3beta,20beta)-20-Carboxy-11-oxo-30-norolean-12-en-3-yl 2-O-beta-D-glucuronosyl-beta-D-glucosiduronic acid; Glycyrrhizic acid; Glycyrrhizinate; glycyrrhizic acid; glycyrrhizinate; glycyrrhizinic acid

KEGG C02284, G09322; MetaCyc GLYCYRRHIZINATE

Consumed in:
- H2O + Glycyrrhizin <=> Enoxolone + 1,2-beta-D-Glucuronosyl-D-glucuronate (rxn02755, EC 3.2.1.128)
- H2O + Glycyrrhizin <=> 1,2-beta-D-Glucuronosyl-D-glucuronate + 3-beta-hydroxyglycyrrhetinate (rxn45213, EC 3.2.1.128)